EC 3.4.21.26: prolyl oligopeptidase

Reaction catalysed:
- Hydrolysis of Pro-|-Xaa >> Ala-|-Xaa in oligopeptides
Other names: post-proline cleaving enzyme; post-proline endopeptidase; prolyl endopeptidase
Comments:
- Found in vertebrates, plants and Flavobacterium.
- Generally cytosolic, commonly activated by thiol compounds.
- Belongs to peptidase family S9A.
- Formerly EC 3.4.22.18.
Class: Hydrolases (EC 3.-.-.-) > Acting on peptide bonds (peptidases) (EC 3.4.-.-) > Serine endopeptidases (EC 3.4.21.-)
Pathways recorded on its proteins:
- Mycotoxin biosynthesis (3)

Swiss-Prot proteins (20 in 15 organisms):
- Aeromonas hydrophila: Q06903
- Amanita bisporigera (Destroying angel): POPA (E2JFG1), POPB (E2JFG2)
- Bos taurus (Bovine): PREP (Q9XTA2), FAP (A5D7B7)
- Dendrothele bispora (strain CBS 962.96): dbiP (A0A4S8L6U5)
- Dictyostelium discoideum (Social amoeba): prep (Q86AS5)
- Elizabethkingia meningoseptica (Chryseobacterium meningosepticum): f1pep1 (P27028)
- Elizabethkingia miricola (Chryseobacterium miricola): P27195
- Galerina marginata (strain CBS 339.88): POPA (H2E7Q7), POPB (H2E7Q8)
- Homo sapiens (Human): PREP (P48147), FAP (Q12884)
- Lentinula edodes (Shiitake mushroom) (Lentinus edodes): ledP (A0A1Q3EPF5)
- Mus musculus (Mouse): Prep (Q9QUR6), Fap (P97321)
- Nepenthes x ventrata (Red tropical pitcher plant) (Nepenthes ventricosa x Nepenthes alata): C0HLV2
- Omphalotus olearius (Jack o'lantern): ophP (P9WEN5)
- Rattus norvegicus (Rat): Prep (O70196)
- Sus scrofa (Pig): PREP (P23687)
